Organism: Homo sapiens

Regulation collected from pathway and interaction resources:
- GNB1 (Guanine nucleotide-binding protein G(I)/G(S)/G(T) subunit beta-1) activates [this gene product] [ACSN, Wang; PMID 11955434, 12297047, 16847462, 17430994, 21640127, 21736902]
- GNB2 (Guanine nucleotide-binding protein G(I)/G(S)/G(T) subunit beta-2) activates [this gene product] [ACSN, Wang; PMID 11955434, 12297047, 16847462, 17430994, 21640127, 21736902]
- GNB3 (Guanine nucleotide-binding protein G(I)/G(S)/G(T) subunit beta-3) activates [this gene product] [ACSN, Wang; PMID 11955434, 12297047, 16847462, 17430994, 21640127, 21736902]
- GNB4 (Guanine nucleotide-binding protein subunit beta-4) activates [this gene product] [ACSN, Wang; PMID 11955434, 12297047, 16847462, 17430994, 21640127, 21736902]
- GNB5 (Guanine nucleotide-binding protein subunit beta-5) activates [this gene product] [ACSN, KEGG, Wang; PMID 11955434, 12297047, 16847462, 17430994, 21640127, 21736902]
- GNG10 (Guanine nucleotide-binding protein G(I)/G(S)/G(O) subunit gamma-10) activates [this gene product] [ACSN, Wang; PMID 11955434, 12297047, 16847462, 17430994, 21640127, 21736902]
- GNG11 (Guanine nucleotide-binding protein G(I)/G(S)/G(O) subunit gamma-11) activates [this gene product] [ACSN, Wang; PMID 11955434, 12297047, 16847462, 17430994, 21640127, 21736902]
- GNG12 (Guanine nucleotide-binding protein G(I)/G(S)/G(O) subunit gamma-12) activates [this gene product] [ACSN, Wang; PMID 11955434, 12297047, 16847462, 17430994, 21640127, 21736902]
- GNG13 (Guanine nucleotide-binding protein G(I)/G(S)/G(O) subunit gamma-13) activates [this gene product] [ACSN, Wang; PMID 11955434, 12297047, 16847462, 17430994, 21640127, 21736902]
- GNG2 (Guanine nucleotide-binding protein G(I)/G(S)/G(O) subunit gamma-2) activates [this gene product] [ACSN, Wang; PMID 11955434, 12297047, 16847462, 17430994, 21640127, 21736902]
- GNG3 (Guanine nucleotide-binding protein G(I)/G(S)/G(O) subunit gamma-3) activates [this gene product] [ACSN, Wang; PMID 11955434, 12297047, 16847462, 17430994, 21640127, 21736902]
- GNG4 (Guanine nucleotide-binding protein G(I)/G(S)/G(O) subunit gamma-4) activates [this gene product] [ACSN, Wang; PMID 11955434, 12297047, 16847462, 17430994, 21640127, 21736902]
- GNG5 (Guanine nucleotide-binding protein G(I)/G(S)/G(O) subunit gamma-5) activates [this gene product] [ACSN, Wang; PMID 11955434, 12297047, 16847462, 17430994, 21640127, 21736902]
- GNG7 (Guanine nucleotide-binding protein G(I)/G(S)/G(O) subunit gamma-7) activates [this gene product] [ACSN, Wang; PMID 11955434, 12297047, 16847462, 17430994, 21640127, 21736902]
- GNG8 (Guanine nucleotide-binding protein G(I)/G(S)/G(O) subunit gamma-8) activates [this gene product] [ACSN, Wang; PMID 11955434, 12297047, 16847462, 17430994, 21640127, 21736902]
- GNGT1 (Guanine nucleotide-binding protein G(T) subunit gamma-T1) activates [this gene product] [ACSN, Wang; PMID 11955434, 12297047, 16847462, 17430994, 21640127, 21736902]
- PIK3CB (Phosphatidylinositol 4,5-bisphosphate 3-kinase catalytic subunit beta isoform) activates [this gene product] [ACSN, Wang; PMID 11955434, 12297047, 16847462, 17430994, 21640127, 21736902]
- PIK3CG (Phosphatidylinositol 4,5-bisphosphate 3-kinase catalytic subunit gamma isoform) activates [this gene product] [ACSN, KEGG-MEDICUS, Wang; PMID 11955434, 12297047, 16847462, 17430994, 21640127, 21736902]
- PIK3R5 (Phosphoinositide 3-kinase regulatory subunit 5) activates [this gene product] [ACSN, KEGG-MEDICUS, Wang; PMID 11955434, 12297047, 16847462, 17430994, 21640127, 21736902]
- PRKACA (cAMP-dependent protein kinase catalytic subunit alpha) inhibits [this gene product] [PhosphoSite, TCRcuration, iPTMnet; PMID 22242915, 26797121, 32661198, 16301320, 23109003]
- PRKACB (cAMP-dependent protein kinase catalytic subunit beta) inhibits [this gene product] [TCRcuration; PMID 16301320, 23109003]
- PRKACG (cAMP-dependent protein kinase catalytic subunit gamma) inhibits [this gene product] [TCRcuration; PMID 16301320, 23109003]
- PRKX (cAMP-dependent protein kinase catalytic subunit PRKX) inhibits [this gene product] [TCRcuration; PMID 16301320, 23109003]
- AUTS2 (Autism susceptibility gene 2 protein) activates [this gene product] [SIGNOR; PMID 25533347]
- MYC (Myc proto-oncogene protein) inhibits [this gene product] [SPIKE; PMID 17093053]
- PPP1CA (Serine/threonine-protein phosphatase PP1-alpha catalytic subunit) activates [this gene product] [SIGNOR; PMID 22242915]
- PRKCD (Protein kinase C delta type) acts on [this gene product] [PhosphoSite, Sparser; PMID 27788493]
- Signalling regulators without a cited paper, each activates [this gene product]: GNGT2, PIK3CA, PIK3CD, PIK3R1, PIK3R2, PIK3R3 [Wang]; PIK3R6 [KEGG-MEDICUS]
- ESR1 (Estrogen receptor) regulates transcription of [this gene product] [HTRIdb, PAZAR, ReMap, DoRothEA confidence B; PMID 18414489]
- FOXP3 (Forkhead box protein P3) regulates transcription of [this gene product] [HTRIdb; PMID 20554955]
- SP1 (Transcription factor Sp1) induces transcription of [this gene product] [ExTRI, NTNU.Curated; PMID 21636851]
- hsa-miR-1-3p targets the mRNA of [this gene product] [miRecords; PMID 15685193]
- Phosphorylation at Ser313 by PRKCD [PhosphoSite, Sparser; PMID 27788493]
- Phosphorylation at Ser436 by PRKACA [PhosphoSite]
- Dephosphorylation at Ser834 by PPP1CA [SIGNOR; PMID 22242915]
- Dephosphorylation at Ser1001 by PPP1CA [SIGNOR; PMID 22242915]
- Dephosphorylation at Ser1165 by PPP1CA [SIGNOR; PMID 22242915]
- Binding partners, no direction known: CDC42 [DIP, HINT; PMID 27150042, 32203420]; MTOR [InnateDB, IntAct, Lit-BM-17, SPIKE; PMID 17565979]; RICTOR [HINT, IntAct; PMID 17565979, 21339740]; RPTOR [HINT, InnateDB; PMID 17565979, 21339740]

Intercellular roles and location: intracellular, plasma membrane
SignaLink pathways: T-cell receptor

Target: PREX1
Identifier: Q8TCU6
Protein name: Phosphatidylinositol 3,4,5-trisphosphate-dependent Rac exchanger 1 protein